A glycan

[Properties]
  Mass: 1914.7 (Asn)
  Composition: (Gal)2 (GlcNAc)4 (Man)3 (Neu5Ac)1 (Asn)1

The glycan described above: (Gal)2 (GlcNAc)4 (Man)3 (Neu5Ac)1 (Asn)1
KEGG glycan G11972

[Cross-references]
  CCSD
  GlyTouCan: G75850OP
  JCGGDB: JCGG-STR011434
